A biochemical reaction

## Equation
Bacteriochlorophyll a + 3 NADP+ <=> Geranylgeranyl bacteriochlorophyllide a + 3 NADPH + 3 H+

## Compounds
* NADPH (C00005, C21H30N7O17P3)
* NADP+ (C00006, C21H29N7O17P3)
* H+ (C00080, H)
* Bacteriochlorophyll a (C11242, C55H74MgN4O6)
* Geranylgeranyl bacteriochlorophyllide a (C21217, C55H68MgN4O6)

## Substrate-product pairs
* Bacteriochlorophyll a / Geranylgeranyl bacteriochlorophyllide a (RC01823)

## Pathways
* Porphyrin metabolism (map00860)
* Biosynthesis of secondary metabolites (map01110)

The reaction described above: bacteriochlorophyll a:NADP+ oxidoreductase (geranylgeranyl-reducing)
KEGG reaction R11226

## Enzymes
* geranylgeranyl-bacteriochlorophyllide a reductase (EC 1.3.1.111)

## Orthologs
* geranylgeranyl diphosphate/geranylgeranyl-bacteriochlorophyllide a reductase (chlP, bchP, K10960): Arabidopsis AT1G74470

## Cross-references
* RHEA: 41359
